Peptidoglycan biosynthesis (pathway)

ModelSEED model template for human. Each reaction is followed by the functional roles that bring it into a model.

ATP + 2 D-Alanine => ADP + Phosphate + H+ + Ala-Ala (rxn00851; conditional)
ATP + 2 D-Alanine <=> ADP + Phosphate + H+ + Ala-Ala (rxn00851; gapfilling)
ATP + Ala-Ala + UDP-N-acetylmuramoyl-L-alanyl-D-glutamyl-L-lysine <=> ADP + Phosphate + H+ + UDP-N-acetylmuramoyl-L-alanyl-D-glutamyl-L-lysyl-D-alanyl-D-alanine (rxn03140; conditional)
ATP + L-Lysine + UDP-N-acetylmuramoyl-L-alanyl-D-glutamate <=> ADP + Phosphate + H+ + UDP-N-acetylmuramoyl-L-alanyl-D-glutamyl-L-lysine (rxn02009; conditional)
ATP + L-Lysine + UDP-N-acetylmuramoyl-L-alanyl-D-glutamate <=> ADP + Phosphate + H+ + UDP-N-acetylmuramoyl-L-alanyl-gamma-D-glutamyl-L-lysine (rxn02010; gapfilling)
ATP + Ala-Ala + UDP-N-acetylmuramoyl-L-alanyl-gamma-D-glutamyl-L-lysine <=> ADP + Phosphate + H+ + UDPMurAc(oyl-L-Ala-D-gamma-Glu-L-Lys-D-Ala-D-Ala) (rxn03141; gapfilling)
Undecaprenylphosphate + UDPMurAc(oyl-L-Ala-D-gamma-Glu-L-Lys-D-Ala-D-Ala) <=> UMP + MurAc(oyl-L-Ala-D-gamma-Glu-L-Lys-D-Ala-D-Ala)-diphospho- undecaprenol (rxn03903; conditional)
  requires: Phospho-N-acetylmuramoyl-pentapeptide-transferase (EC 2.7.8.13)
UDP-N-acetylglucosamine + MurAc(oyl-L-Ala-D-gamma-Glu-L-Lys-D-Ala-D-Ala)-diphospho- undecaprenol <=> UDP + H+ + Undecaprenyl-diphospho-N-acetylmuramoyl-(N-acetylglucosamine)-L-alanyl-gamma-D-glutamyl-L-lysyl-D-alanyl-D-alanine (rxn03933; conditional)
  requires: UDP-N-acetylglucosamine--N-acetylmuramyl-(pentapeptide) pyrophosphoryl-undecaprenol N-acetylglucosamine transferase (EC 2.4.1.227)
ATP + NH3 + Undecaprenyl-diphospho-N-acetylmuramoyl-(N-acetylglucosamine)-L-alanyl-gamma-D-glutamyl-L-lysyl-D-alanyl-D-alanine => ADP + Phosphate + H+ + Undecaprenyl-diphospho-N-acetylmuramoyl-(N-acetylglucosamine)-L-alanyl-D-isoglutaminyl-L-lysyl-D-alanyl-D-alanine (rxn03407; conditional)
  requires: Glutamine synthetase type I (EC 6.3.1.2)
ATP + Undecaprenol <=> ADP + H+ + Undecaprenylphosphate (rxn03900; conditional)
Undecaprenylphosphate + UDP-N-acetylmuramoyl-L-alanyl-D-glutamyl-6-carboxy-L-lysyl-D-alanyl- D-alanine <=> UMP + Undecaprenyl-diphospho-N-acetylmuramoyl-L-alanyl-D-glutamyl-meso-2-6-diaminopimeloyl-D-alanyl-D-alanine (rxn03904; conditional)
  requires: Phospho-N-acetylmuramoyl-pentapeptide-transferase (EC 2.7.8.13)
UDP-N-acetylglucosamine + Undecaprenyl-diphospho-N-acetylmuramoyl-L-alanyl-D-glutamyl-meso-2-6-diaminopimeloyl-D-alanyl-D-alanine <=> UDP + H+ + Undecaprenyl-diphospho-N-acetylmuramoyl--N-acetylglucosamine-L-ala-D-glu-meso-2-6-diaminopimeloyl-D-ala-D-ala (rxn03408; conditional)
  requires: UDP-N-acetylglucosamine--N-acetylmuramyl-(pentapeptide) pyrophosphoryl-undecaprenol N-acetylglucosamine transferase (EC 2.4.1.227)
UDP-N-acetylmuramoyl-L-Ala-D-gamma-Glu-6-carboxy-L-Lys-(D-Ala)2 + di-trans,poly-cis-Undecaprenyl phosphate <=> UMP + Undecaprenyl-diphospho-N-acetylmuramoyl-L-alanyl-D-glutamyl-meso-2-6-diaminopimeloyl-D-alanyl-D-alanine (rxn20546; gapfilling)